Pathway figure: Antibody-mediated delivery of a viral MHC-I epitope into the cytosol of target tumor cells repurposes virus-specific CD8+ T cells for cancer immunotherapy
Paper: Antibody-mediated delivery of a viral MHC-I epitope into the cytosol of target tumor cells repurposes virus-specific CD8+ T cells for cancer immunotherapy. Keunok Jung, et al. Mol Cancer. 2022;21:102. PMC9027861, F5

Caption: A schematic diagram of the proposed mode of action of a TEDbody in cancer immunotherapy. A TEDbody delivers a fused MHC-I-restricted viral CTL epitope peptide into the cytosol of integrin αvβ5-expressing cancer cells to be processed for surface presentation by cognate MHC-I, thereby rendering the marked cancer cells recognizable and killable by pre-existing antiviral CTLs arising from common human viral infections in cancer patients as follows: 1) binding to the tumor-associated receptor, integrin αvβ5, for cellular internalization; 2) cytosolic localization through endosomal escape; 3) proteasomal cleavage and degradation generating CTL epitope precursor peptides; 4) ER uptake by TAP and N-terminal trimming of the precursor peptides to generate the mature CTL epitope, followed by its binding to cognate MHC-I; 5) cell surface presentation of the pMHCI through the ER-to-Golgi pathway; 6) recognition and lysis of pMHCI-presenting cells by pre-existing pMHCI-specific antiviral CTLs
